Reaction: N-desisopropyl-fluvastatin [side 1] = N-desisopropyl-fluvastatin [side 2]
Mass and charge balanced. Transport between compartments.
Compounds:
- N-desisopropyl-fluvastatin (MNXM744688; biggM:desfvs), C21H19FNNaO4, charge 0, SMILES O=C(CC(O)CC(O)C=CC1=C(C2=CC=C(F)C=C2)C2=CC=CC=C2N1)O[Na]

The same reaction in each source database:
- BiGG: N-desisopropyl-fluvastatin [endoplasmic reticulum] = N-desisopropyl-fluvastatin [cytosol]
- BiGG: N-desisopropyl-fluvastatin [model boundary] = N-desisopropyl-fluvastatin [extracellular]

Names: Exchange reaction for N-desisopropyl-fluvastatin in bile

Source identifiers: BiGG DESFVSitr, BiGG EX_desfvs_e
MetaNetX MNXR155739
